Organism: Rattus norvegicus
Source: PhosphoSitePlus kinase-substrate dataset
Notation: residue and position, then seven residues on each side, with modifiable residues in lower case

Substrates (10):
- Slc1a6 (solute carrier family 1 member 6): T40 RTRLRLQtMTREHVR (in vivo, human kinase)
- Srf (serum response factor): S99 RGLKRSLsEMELGVV (in vivo); S75 AGALYsGsEGDSESG (in vivo); S73 PTAGALYsGsEGDSE (in vivo); S99 RGLKRSLsEMELGVV (in vitro, human kinase)
- Gdi1 (GDP dissociation inhibitor 1): S213 INrIkLYsESLARYG in GDI (in vitro, human kinase)
- Elk1 (ETS transcription factor ELK1): S159 YMRSGLYstFTIQSL (in vivo and in vitro, human kinase); T160 MRSGLYstFTIQSLQ (in vivo and in vitro, human kinase)
- Creb1 (cAMP responsive element binding protein 1): S133 EILsRRPsYRkILND in pKID (in vivo and in vitro, human kinase)
- Scnn1a (sodium channel epithelial 1 subunit alpha): S621 RFRsRYWsPGRGARG (in vivo, human kinase)
- Kcnj1 (potassium inwardly-rectifying channel, subfamily J, member 1): S44 RQRARLVsKEGRCNI in IRK (in vivo)
- Shank2 (SH3 and multiple ankyrin repeat domains 2): S477 GPRSRSPsLNRLGGA (in vitro, human kinase); S477 GPRSRSPsLNRLGGA (in vivo, mouse kinase)
- Apbb1 (amyloid beta precursor protein binding family B member 1): S611 ECRVRFLsFLAVGRD in PID (in vitro, human kinase)
- Mapt (microtubule-associated protein tau): S525 GsRSRtPsLPtPPTR (in vivo, human kinase)

Kinase: Sgk1 (serum/glucocorticoid regulated kinase 1)
